# CASK-Caskin1-Velis complex
Organism: Rattus norvegicus
Source: CORUM 5.0

Subunits:
1. Cask
2. Caskin1
3. Lin7a
4. Lin7b
5. Lin7c